Reaction: S-Adenosyl-L-methionine + Catechol <-> S-Adenosyl-L-homocysteine + Guaiacol (SABIO-RK)

Ocimum basilicum: caffeate O-methyltransferase (EC 2.1.1.68), COMT1 (Q9XGW0). Source: Characterization of phenylpropene O-methyltransferases from sweet basil: facile change of substrate specificity and convergent evolution within a plant O-methyltransferase family (PMID 11884690).
  - Catechol + S-Adenosyl-L-methionine => S-Adenosyl-L-homocysteine + Guaiacol; rate law Michaelis-Menten; recombinant; pH 7, 30 °C; Vmax 6.9e-06 katal g^-1, concentration(S-Adenosyl-L-methionine) 0.00018 M, kcat 0.0046 s^-1, Km(Catechol) 0.00029 M, kcat/Km(Catechol) 2e+07 M^-1 s^-1
Rattus norvegicus: catechol O-methyltransferase (EC 2.1.1.6), Comt (P22734). Source: Structure-based design, synthesis, and in vitro evaluation of bisubstrate inhibitors for catechol O-methyltransferase (COMT) (PMID 10785817).
  - Catechol + S-Adenosyl-L-methionine => S-Adenosyl-L-homocysteine + Guaiacol; tissue liver; inhibited by N-(2-{[(2S,3R,4R,5R)-5-(6-Aminopurin-9-yl)-3,4-dihydroxytetrahydrofuran-2-yl]methoxy}ethyl)-2,3-dihydroxy-5-nitrobenzamide; IC50(N-(2-{[(2S,3R,4R,5R)-5-(6-Aminopurin-9-yl)-3,4-dihydroxytetrahydrofuran-2-yl]methoxy}ethyl)-2,3-dihydroxy-5-nitrobenzamide) 2e-06 M, concentration(S-Adenosyl-L-methionine) 0.000183 M, IC50(N-(2-{[(2S,3R,4R,5R)-5-(6-Aminopurin-9-yl)-3,4-dihydroxytetrahydrofuran-2-yl]methoxy}ethyl)-2,3-dihydroxy-5-nitrobenzamide) 4e-06 M, concentration(Catechol) 0.0025 M, concentration(N-(2-{[(2S,3R,4R,5R)-5-(6-Aminopurin-9-yl)-3,4-dihydroxytetrahydrofuran-2-yl]methoxy}ethyl)-2,3-dihydroxy-5-nitrobenzamide) 1e-06 to 0.0001 M
  - Catechol + S-Adenosyl-L-methionine => S-Adenosyl-L-homocysteine + Guaiacol; tissue liver; inhibited by N-(2-{[(2S,3R,4R,5R)-5-(4-Amino-2-oxo-1,2-dihydropyrimidin-1-yl)-3,4-dihydroxytetrahydrofuran-2-yl]methoxy}ethyl)-2,3-dihydroxy-5-nitrobenzamide; concentration(N-(2-{[(2S,3R,4R,5R)-5-(4-Amino-2-oxo-1,2-dihydropyrimidin-1-yl)-3,4-dihydroxytetrahydrofuran-2-yl]methoxy}ethyl)-2,3-dihydroxy-5-nitrobenzamide) 1e-06 to 0.0001 M, concentration(S-Adenosyl-L-methionine) 0.000183 M, IC50(N-(2-{[(2S,3R,4R,5R)-5-(4-Amino-2-oxo-1,2-dihydropyrimidin-1-yl)-3,4-dihydroxytetrahydrofuran-2-yl]methoxy}ethyl)-2,3-dihydroxy-5-nitrobenzamide) 0.000522 M, concentration(Catechol) 0.0025 M
  - S-Adenosyl-L-methionine + Catechol => S-Adenosyl-L-homocysteine + Guaiacol; tissue liver; inhibited by 2,3-Dihydroxy-5-nitro-N-{2-[((2R,3R,4R)-3,4,5-trihydroxytetrahydrofuran-2-yl)methoxy]ethyl}benzamide; IC50(2,3-Dihydroxy-5-nitro-N-{2-[((2R,3R,4R)-3,4,5-trihydroxytetrahydrofuran-2-yl)methoxy]ethyl}benzamide) 3.5e-05 M, IC50(2,3-Dihydroxy-5-nitro-N-{2-[((2R,3R,4R)-3,4,5-trihydroxytetrahydrofuran-2-yl)methoxy]ethyl}benzamide) 2.7e-05 M, concentration(S-Adenosyl-L-methionine) 0.000183 M, concentration(2,3-Dihydroxy-5-nitro-N-{2-[((2R,3R,4R)-3,4,5-trihydroxytetrahydrofuran-2-yl)methoxy]ethyl}benzamide) 1e-06 to 0.0001 M, concentration(Catechol) 0.0025 M
  - Catechol + S-Adenosyl-L-methionine => Guaiacol + S-Adenosyl-L-homocysteine; tissue liver; inhibited by N-(2-Methoxyethyl)-2,3-dihydroxy-5-nitrobenzamide; IC50(N-(2-Methoxyethyl)-2,3-dihydroxy-5-nitrobenzamide) 2.6e-05 M, concentration(N-(2-Methoxyethyl)-2,3-dihydroxy-5-nitrobenzamide) 1e-06 to 0.0001 M, concentration(Catechol) 0.0025 M, concentration(S-Adenosyl-L-methionine) 0.000183 M, IC50(N-(2-Methoxyethyl)-2,3-dihydroxy-5-nitrobenzamide) 2.5e-05 M
  - S-Adenosyl-L-methionine + Catechol => Guaiacol + S-Adenosyl-L-homocysteine; tissue liver; inhibited by (2S,3R,4R,5R)-2-[6-(Benzoylamino)purin-9-yl]-5-({2-[(2,3-dihydroxy-5-nitrobenzoyl)amino]ethoxy}methyl)tetrahydrofuran-3,4-diyl diacetate; concentration(Catechol) 0.0025 M, concentration((2S,3R,4R,5R)-2-[6-(Benzoylamino)purin-9-yl]-5-({2-[(2,3-dihydroxy-5-nitrobenzoyl)amino]ethoxy}methyl)tetrahydrofuran-3,4-diyl diacetate) 1e-06 to 0.0001 M, concentration(S-Adenosyl-L-methionine) 0.000183 M, IC50((2S,3R,4R,5R)-2-[6-(Benzoylamino)purin-9-yl]-5-({2-[(2,3-dihydroxy-5-nitrobenzoyl)amino]ethoxy}methyl)tetrahydrofuran-3,4-diyl diacetate) 0.0001 M
  - Catechol + S-Adenosyl-L-methionine => S-Adenosyl-L-homocysteine + Guaiacol; tissue liver; inhibited by (2S,3R,4R,5R)-2-[4-(Benzoylamino)-2-oxo-1,2-dihydropyrimidin-1-yl]-5-({2-[(2,3-dihydroxy-5-nitrobenzoyl)amino]ethoxy}methyl)tetrahydrofuran-3,4-diyl diacetate; concentration((2S,3R,4R,5R)-2-[4-(Benzoylamino)-2-oxo-1,2-dihydropyrimidin-1-yl]-5-({2-[(2,3-dihydroxy-5-nitrobenzoyl)amino]ethoxy}methyl)tetrahydrofuran-3,4-diyl diacetate) 1e-06 to 0.0001 M, concentration(S-Adenosyl-L-methionine) 0.000183 M, concentration(Catechol) 0.0025 M, IC50((2S,3R,4R,5R)-2-[4-(Benzoylamino)-2-oxo-1,2-dihydropyrimidin-1-yl]-5-({2-[(2,3-dihydroxy-5-nitrobenzoyl)amino]ethoxy}methyl)tetrahydrofuran-3,4-diyl diacetate) 0.000147 M, IC50((2S,3R,4R,5R)-2-[4-(Benzoylamino)-2-oxo-1,2-dihydropyrimidin-1-yl]-5-({2-[(2,3-dihydroxy-5-nitrobenzoyl)amino]ethoxy}methyl)tetrahydrofuran-3,4-diyl diacetate) 0.000193 M
  - Catechol + S-Adenosyl-L-methionine => Guaiacol + S-Adenosyl-L-homocysteine; tissue liver; inhibited by (2S,3R,4R,5R)-2-[4-(Benzoylamino)-6-oxo-1,6-dihydropyrimidin-1-yl]-5-({2-[(2,3-dihydroxy-5-nitrobenzoyl)amino]ethoxy}methyl)tetrahydrofuran-3,4-diyl diacetate; concentration((2S,3R,4R,5R)-2-[4-(Benzoylamino)-6-oxo-1,6-dihydropyrimidin-1-yl]-5-({2-[(2,3-dihydroxy-5-nitrobenzoyl)amino]ethoxy}methyl)tetrahydrofuran-3,4-diyl diacetate) 1e-06 to 0.0001 M, concentration(S-Adenosyl-L-methionine) 0.000183 M, concentration(Catechol) 0.0025 M, IC50((2S,3R,4R,5R)-2-[4-(Benzoylamino)-6-oxo-1,6-dihydropyrimidin-1-yl]-5-({2-[(2,3-dihydroxy-5-nitrobenzoyl)amino]ethoxy}methyl)tetrahydrofuran-3,4-diyl diacetate) 2.8e-05 M, IC50((2S,3R,4R,5R)-2-[4-(Benzoylamino)-6-oxo-1,6-dihydropyrimidin-1-yl]-5-({2-[(2,3-dihydroxy-5-nitrobenzoyl)amino]ethoxy}methyl)tetrahydrofuran-3,4-diyl diacetate) 2.4e-05 M
  - Catechol + S-Adenosyl-L-methionine => S-Adenosyl-L-homocysteine + Guaiacol; tissue liver; inhibited by N-(2-[{(2S,3R,4R,5R)-5-[4-(Benzoylamino)-6-oxo-1,6-dihydropyrimidin-1-yl]-3,4-dihydroxytetrahydrofuran-2-yl}methoxy]ethyl)-2,3-dihydroxy-5-nitrobenzamide; IC50(N-(2-[{(2S,3R,4R,5R)-5-[4-(Benzoylamino)-6-oxo-1,6-dihydropyrimidin-1-yl]-3,4-dihydroxytetrahydrofuran-2-yl}methoxy]ethyl)-2,3-dihydroxy-5-nitrobenzamide) 0.000255 M, concentration(S-Adenosyl-L-methionine) 0.000183 M, concentration(Catechol) 0.0025 M, IC50(N-(2-[{(2S,3R,4R,5R)-5-[4-(Benzoylamino)-6-oxo-1,6-dihydropyrimidin-1-yl]-3,4-dihydroxytetrahydrofuran-2-yl}methoxy]ethyl)-2,3-dihydroxy-5-nitrobenzamide) 0.000231 M, concentration(N-(2-[{(2S,3R,4R,5R)-5-[4-(Benzoylamino)-6-oxo-1,6-dihydropyrimidin-1-yl]-3,4-dihydroxytetrahydrofuran-2-yl}methoxy]ethyl)-2,3-dihydroxy-5-nitrobenzamide) 1e-06 to 0.0001 M
  - Catechol + S-Adenosyl-L-methionine => Guaiacol + S-Adenosyl-L-homocysteine; tissue liver; inhibited by 2,3-Dihydroxy-N-{2-[((3aR,4R,6R,6aR)-6-methoxy-2,2-dimethylperhydrofuro[3,4-d][1,3]dioxol-4-yl)methoxy]ethyl}-5-nitrobenzamide; IC50(2,3-Dihydroxy-N-{2-[((3aR,4R,6R,6aR)-6-methoxy-2,2-dimethylperhydrofuro[3,4-d][1,3]dioxol-4-yl)methoxy]ethyl}-5-nitrobenzamide) 2.5e-05 M, concentration(2,3-Dihydroxy-N-{2-[((3aR,4R,6R,6aR)-6-methoxy-2,2-dimethylperhydrofuro[3,4-d][1,3]dioxol-4-yl)methoxy]ethyl}-5-nitrobenzamide) 1e-06 to 0.0001 M, concentration(Catechol) 0.0025 M, IC50(2,3-Dihydroxy-N-{2-[((3aR,4R,6R,6aR)-6-methoxy-2,2-dimethylperhydrofuro[3,4-d][1,3]dioxol-4-yl)methoxy]ethyl}-5-nitrobenzamide) 2.6e-05 M, concentration(S-Adenosyl-L-methionine) 0.000183 M
  - S-Adenosyl-L-methionine + Catechol => S-Adenosyl-L-homocysteine + Guaiacol; tissue liver; inhibited by N-(2-{[(2S,3R,4R,5R)-5-(6-Aminopurin-9-yl)-3,4-dihydroxytetrahydrofuran-2-yl]methoxy}ethyl)-2,3-dihydroxy-5-nitrobenzamide; rate law Noncompetitive inhibition; pH 7.6, 37 °C; Km(Catechol) 0.000357 ± 3e-05 M, concentration(Catechol) 2.8e-05 to 0.0005 M, concentration(S-Adenosyl-L-methionine) 0.000183 M, Ki(N-(2-{[(2S,3R,4R,5R)-5-(6-Aminopurin-9-yl)-3,4-dihydroxytetrahydrofuran-2-yl]methoxy}ethyl)-2,3-dihydroxy-5-nitrobenzamide) 5.5e-07 ± 1e-07 M
  - Catechol + S-Adenosyl-L-methionine => Guaiacol + S-Adenosyl-L-homocysteine; tissue liver; inhibited by N-(2-{[(2S,3R,4R,5R)-5-(6-Aminopurin-9-yl)-3,4-dihydroxytetrahydrofuran-2-yl]methoxy}ethyl)-2,3-dihydroxy-5-nitrobenzamide; rate law Competitive inhibition; pH 7.6, 37 °C; Ki(N-(2-{[(2S,3R,4R,5R)-5-(6-Aminopurin-9-yl)-3,4-dihydroxytetrahydrofuran-2-yl]methoxy}ethyl)-2,3-dihydroxy-5-nitrobenzamide) 3e-07 ± 1e-07 M, Km(S-Adenosyl-L-methionine) 3.3e-05 ± 5e-06 M, concentration(Catechol) 0.0025 M, concentration(S-Adenosyl-L-methionine) 1e-05 to 0.000183 M